A lipid-related gene of Danio rerio (LIPID MAPS Proteome Database).

GO function: phospholipid binding (IEA); structural constituent of cytoskeleton (IEA)
GO process: embryonic hemopoiesis (IMP); erythrocyte development (IMP)
GO component: spectrin (IEA)
Domains: Actinin_actin-bd_CS; CH-domain; PH_dom-spectrin-type; Pleckstrin homology domain; Pleckstrin homology-like domain; Spectrin/alpha-actinin; Spectrin_bsu; Spectrin_repeat

This is sptb, spectrin, beta, erythrocytic (Danio rerio).